Pathway: chorismate biosynthesis
Organism: Pseudomonas aeruginosa (strain UCBPP-PA14)

Class: Metabolic intermediate biosynthesis

Sub-pathway: chorismate from D-erythrose 4-phosphate and phosphoenolpyruvate
Step 2 of 7: 3-dehydroquinate synthase, gene aroB (PA14_66600), UniProt Q02EX9, EC 4.2.3.4
  7-phospho-2-dehydro-3-deoxy-D-arabino-heptonate = 3-dehydroquinate + phosphate [RHEA:21968]
  Cofactors: Co(2+), Zn(2+), NAD(+)
  Location: Cytoplasm
  Evidence for the pathway: by sequence model
Step 5 of 7: Shikimate kinase, gene aroK (PA14_66610), UniProt Q02EX8, EC 2.7.1.71
  shikimate + ATP = 3-phosphoshikimate + ADP + H(+) [RHEA:13121]
  Cofactors: Mg(2+)
  Location: Cytoplasm
  Evidence for the pathway: by sequence model
Step 7 of 7: Chorismate synthase, gene aroC (PA14_42760), UniProt Q02KH1, EC 4.2.3.5
  5-O-(1-carboxyvinyl)-3-phosphoshikimate = chorismate + phosphate [RHEA:21020]
  Cofactors: FMNH2
  Evidence for the pathway: by sequence model
